N-acetylserotonin + H2O = serotonin + acetate
Rhea reaction RHEA:67196

Left side:
- N-acetylserotonin: CHEBI:17697; formula C12H14N2O2, charge 0; SMILES CC(=O)NCCc1c[nH]c2ccc(O)cc12
- H2O [water]: CHEBI:15377; formula H2O, charge 0; SMILES O
Right side:
- serotonin [serotonin(1+)]: CHEBI:350546; formula C10H13N2O, charge 1; SMILES [NH3+]CCc1c[nH]c2ccc(O)cc12
- acetate: CHEBI:30089; formula C2H3O2, charge -1; SMILES CC(=O)[O-]
Reaction SMILES (left to right): CC(=O)NCCC1=CNC2=C1/C=C(O)\C=C/2.[H]O[H]>>[NH3+]CCC1=CNC2=CC=C(O)C=C12.CC(=O)[O-]
Status: approved, chemically balanced.
Gene Ontology function: GO:0047416 arylalkyl acylamidase activity
Specific form of: an N-acetylarylalkylamine + H2O = an aralkylamine + acetate (RHEA:10352)

Enzymes curated in Swiss-Prot (7 proteins, 7 organisms):
- Arabidopsis thaliana (Mouse-ear cress): HDA14, Histone deacetylase 14, chloroplastic (Q941D6; physiological direction left-to-right; experimental; PMID:29247559)
- Homo sapiens (Human): AADAC, Deacylase AADAC (P22760; physiological direction left-to-right; experimental; PMID:37002641)
- Mus musculus (Mouse): Aadac, Deacylase AADAC (Q99PG0; physiological direction left-to-right; experimental; PMID:37002641)
- Oryza sativa subsp. japonica (Rice): HDAC10, Histone deacetylase 10, chloroplastic (Q2QWU2; physiological direction left-to-right; experimental; PMID:29247559)
- Rattus norvegicus (Rat): Aadac, Deacylase AADAC (Q9QZH8; physiological direction left-to-right; experimental; PMID:37002641)
- Bos taurus (Bovine): AADAC, Deacylase AADAC (Q0P5B7; physiological direction left-to-right; by similarity)
- Oryctolagus cuniculus (Rabbit): AADAC, Deacylase AADAC (Q7M370; physiological direction left-to-right; by similarity)

Literature: PMID:29247559
